Transport; Inner Membrane in Escherichia coli ABU 83972
Subsystem of iECABU_c1320, a genome-scale metabolic model of Escherichia coli ABU 83972. It holds 7 reactions and 1 gene.

reaction | equation | compartment | EC | gene rule | PMID
2-O-alpha-mannosyl-D-glycerate transport via PEP:Pyr PTS (periplasm) | 2(alpha-D-Mannosyl)-D-glycerate [periplasm] + Phosphoenolpyruvate [cytosol] → 2(alpha-D-Mannosyl-6-phosphate)-D-glycerate [cytosol] + Pyruvate [cytosol] | several | - | - | -
S-methylmethionine permease (periplasm) | H+ [periplasm] + S-Methyl-L-methionine [periplasm] → H+ [cytosol] + S-Methyl-L-methionine [cytosol] | several | - | - | -
Psicoselysine transport via proton symport (periplasm) | H+ [periplasm] + Psicoselysine [periplasm] → H+ [cytosol] + Psicoselysine [cytosol] | several | - | - | -
Indole transport via proton symport, irreversible (periplasm) | H+ [cytosol] + Indole [cytosol] → H+ [periplasm] + Indole [periplasm] | several | - | acrA | -
3-(3-hydroxyphenyl)propionate transport via proton symport, reversible (periplasm) | 3-(3-hydroxy-phenyl)propionate [periplasm] + H+ [periplasm] ⇌ 3-(3-hydroxy-phenyl)propionate [cytosol] + H+ [cytosol] | several | - | - | -
3-hydroxycinnamic acid transport via proton symport, reversible (periplasm) | 3-hydroxycinnamic acid [periplasm] + H+ [periplasm] ⇌ 3-hydroxycinnamic acid [cytosol] + H+ [cytosol] | several | - | - | -
Cyanate transport via proton symport (periplasm) | Cyanate [periplasm] + H+ [periplasm] → Cyanate [cytosol] + H+ [cytosol] | several | - | - | -